Pathway figure: Functional Regulation of KATP Channels and Mutant Insight Into Clinical Therapeutic Strategies in Cardiovascular Diseases
Paper: Functional Regulation of KATP Channels and Mutant Insight Into Clinical Therapeutic Strategies in Cardiovascular Diseases. Zhicheng Wang, et al. Front Pharmacol. 2022;13:868401. PMC9274113, F2
Text mining of the figure suggests these Homo sapiens genes: CLC, MOK, ASL
Text mining of the figure suggests these Mus musculus genes: ci, Mok, Asl, Ad, tor

Caption: The role of mitoKATP in myocardial ischemia and the regulation of the signaling pathways involved. (A). Mitochondrial injury and mitoKATP play a role in cardiac protection during the process of MIRI; MIRI increased Bax expression and decreased BCL2 expression, triggering a cascade involving increased NO production and leading to the superficial formation of ONOO− with increased production of ROS. Activation of mitoKATP stimulates the anti-inflammatory and antioxidant effects of NO on ischemic myocardium by inhibiting the overproduction of ROS. Ischemic postadaptation activates protein kinase C and the reperfusion injury salvage kinase pathway through the intracellular concentration of adenosine and NO, and it acts on the mitoKATP channel to protect the myocardium; activation of the mitoKATP channel leads to cell hyperpolarization, resulting in reduced Ca2+ entry, and a reduced driving force of mitochondrial calcium uptake, prevent Ca2+ accumulation in the matrix and MPTP formation. The MPTP is the escape pore of ROS, Cyt C, Ca2+ and other signaling molecules. CF indicates cardiac fibroblasts; MF, myofibroblasts; MIRI, myocardial ischaemia reperfusion injury; and ONOO−, peroxynitrite. (B). The structure of MPTP; F1Fo ATP synthase: The Fo subunit consists of a, e, f, g and A6 L, the F1 component consists of α and ß subunits, labeled in bottle green and yellow, respectively, and the γ, ε subunits. The F1 peripheral stalk is comprised of subunits b, d, F6, and OSCP. The C cyclic subunit, ANT and PiC are overlaid by IMM; the dotted line represents the MPTP signal molecule outflow position. OSCP indicates oligomycin sensitivity conferring protein; IMM, inner mitochondrial membrane; ANT, adenine nucleotide translocase; and PiC, phosphate carrier. (C). mitoKATP channels prevent transdifferentiation of CF to MF to reduce MF maturation. Testosterone (10 μM) increases the opening probability of mitoKATP channels, PHC regulates the mitochondrial KATP channel, Akt/GSK-3β, and Akt/mTOR signaling pathways, GST depends on protein-kinase C and mitoKATP channel pathway activation by some typical pathways such as PI3K/Akt and NO synthases, and plays roles in cardioprotection. Uridine attenuates myocardial injury and oxidative stress by activating the mitoKATP channel to reduce excessive ROS production and prevent calcium overload. PHC indicates penehyclidine hydrochloride; GST, genistein.
